Curated chemical-gene interactions, Comparative Toxicogenomics Database
Organism: Cricetinae

The compound results in increased expression of mRNA:
- IHH (PMID 16794005)

Interactions in context:
- Estradiol inhibits the reaction [the compound results in increased expression of IHH mRNA] (PMID 16794005)

Compound: Progesterone (MeSH D011374)
